protoporphyrinate (Homo sapiens): relations recorded in Recon X
The pairs below are inferred automatically from reactions and complexes. Any citations are for those, not for the pair itself.

protoporphyrinate is produced from protoporphyrinogen(2-) [PMID 8771201].
protoporphyrinate is used to produce ferroheme b [PMID 7983009].
protoporphyrinate reacts with iron(2+) [PMID 7983009].